MNXR129936: thioredoxin-disulfide reductase (NADPH)

Reaction: 2-Methyl-3-glutathionyl-5-hydroxy-1,4-naphthoquinone (MNXM165963) + 2 NADPH (MNXM738702) = 2-Methyl-3-glutathionyl-5-hydroxy-hydronaphthoquinone (MNXM165964) + 2 NADP(+) (MNXM5)
Not balanced or not checked.
Compounds:
- 2-Methyl-3-glutathionyl-5-hydroxy-1,4-naphthoquinone (MNXM165963; sabiorkM:25595)
- NADPH (MNXM738702; chebi:57783), C21H26N7O17P3, charge -4, SMILES NC(=O)C1=CN([C@@H]2O[C@H](COP(=O)([O-])OP(=O)([O-])OC[C@H]3O[C@@H](N4C=NC5=C4N=CN=C5N)[C@H](OP(=O)([O-])[O-])[C@@H]3O)[C@@H](O)[C@H]2O)C=CC1
- 2-Methyl-3-glutathionyl-5-hydroxy-hydronaphthoquinone (MNXM165964; sabiorkM:25624)
- NADP(+) (MNXM5; chebi:58349), C21H25N7O17P3, charge -3, SMILES NC(=O)C1=CC=C[N+]([C@@H]2O[C@H](COP(=O)([O-])OP(=O)([O-])OC[C@H]3O[C@@H](N4C=NC5=C4N=CN=C5N)[C@H](OP(=O)([O-])[O-])[C@@H]3O)[C@@H](O)[C@H]2O)=C1
EC numbers: 1.8.1.9 (thioredoxin-disulfide reductase (NADPH))

The same reaction in each source database:
- SABIO-RK 10671: 2 H+ + 2 NADPH + 2-Methyl-3-glutathionyl-5-hydroxy-1,4-naphthoquinone = 2 NADP+ + 2-Methyl-3-glutathionyl-5-hydroxy-hydronaphthoquinone
